A KEGG ortholog group

Functional classification:
- KEGG Orthology (KO) > Brite Hierarchies > Protein families: genetic information processing > Ubiquitin system
- Ubiquitin system > Ubiquitin ligases (E3) > Multi subunit type E3 > Cul3 complex > Adoptor and target recognizing subunit (BTB)

Name of this ortholog: kelch repeat and BTB domain-containing protein 3
KEGG ortholog K10471
Symbol: KBTBD3

Genes in model organisms:
- Homo sapiens (human): KBTBD3
- Mus musculus (house mouse): Kbtbd3
- Rattus norvegicus (rat): Kbtbd3
- Danio rerio (zebrafish): kbtbd3

References:
- Yilmaz S et al. Investigation of low-dose ritonavir on human peripheral blood mononuclear cells using gene expression whole genome microarrays. Genomics 96:57-65 (2010) doi:10.1016/j.ygeno.2010.03.011
